Glutathione metabolism in Plasmodium falciparum 3D7
Subsystem of iAM_Pf480, a genome-scale metabolic model of Plasmodium falciparum 3D7. It holds 2 reactions and 4 genes.
The model file names no subsystems; reactions are grouped by the subsystem or pathway that their identifiers have in BiGG, VMH, KEGG or MetaCyc, so a group may be only a fragment of its pathway.

1. Glutathione peridoxase (GTHPi), EC 1.11.1.9
   2 Reduced glutathione + Hydrogen peroxide <-> Oxidized glutathione + 2 H2O  (cytosol)
   Genes: TPx(Gl) [PF3D7_1212000] or Trx-Px1 [PF3D7_1438900] or GLP1 [PF3D7_0304500]

2. Glutathione peroxidase  mitochondria (GTHPm), EC 1.11.1.9
   2 Reduced glutathione + Hydrogen peroxide <-> Oxidized glutathione + 2 H2O  (mitochondria)
   Genes: Trx-Px2 [PF3D7_1215000]

Genes: TPx(Gl), Trx-Px1, GLP1, Trx-Px2